connector enhancer of kinase suppressor of Ras 3
KEGG ortholog K23784
Symbol: CNKSR3, CNK3

## Genes in model organisms
* Homo sapiens (human): CNKSR3
* Rattus norvegicus (rat): Cnksr3
